Organism: Homo sapiens
Source: miRTarBase
Content: experimentally tested microRNA to target interactions; genes are those of the organism named

Weak evidence from HITS-CLIP, PMID 19536157 (16):
FEM1A, ACIN1, NFAM1, PSMF1, PIGQ, PSME3, ITPKB, GPR26, ASB7, CLMN, RIMKLA, STX6, RNPEPL1, CX3CL1, MACROD2, UBXN2A

Weak evidence from HITS-CLIP, PMID 23313552 (5):
TRUB2, OSMR, USP9Y, AAR2, ATP6AP1

Weak evidence from HITS-CLIP, PMID 23824327 (38):
- ANKMY1 (ankyrin repeat and MYND domain containing 1)
- ARSA (arylsulfatase A)
- BUD23 (BUD23 rRNA methyltransferase and ribosome maturation factor)
- C14orf180 (chromosome 14 open reading frame 180)
- CELF1 (CUGBP Elav-like family member 1)
- CLCN7 (Cl-/H+ antiporter 7)
- COXFA4P1 (COXFA4 pseudogene 1)
- DIP2A (DIP2 acetate--CoA ligase A)
- EXOC7 (exocyst complex component 7)
- FAM177A1 (family with sequence similarity 177 member A1)
- FBLIM1 (filamin binding LIM protein 1)
- FPR1 (formyl peptide receptor 1)
- GLP1R (glucagon like peptide 1 receptor)
- IRAK4 (interleukin 1 receptor associated kinase 4)
- JAK3 (Janus kinase 3)
- KAT6A (lysine acetyltransferase 6A)
- LRRC8B (leucine rich repeat containing 8 VRAC subunit B)
- MGST3 (microsomal glutathione S-transferase 3)
- MPZ (myelin protein zero)
- NFE2L1 (NFE2 like bZIP transcription factor 1)
- NIPA1 (NIPA magnesium transporter 1)
- PEX26 (peroxisomal biogenesis factor 26)
- PKD1 (polycystin 1, transient receptor potential channel interacting)
- PNPLA3 (patatin like domain 3, 1-acylglycerol-3-phosphate O-acyltransferase)
- POLR3F (RNA polymerase III subunit F)
- PPM1H (protein phosphatase, Mg2+/Mn2+ dependent 1H)
- RAB11FIP1 (RAB11 family interacting protein 1)
- RELCH (RAB11 binding and LisH domain, coiled-coil and HEAT repeat containing)
- RRM2 (ribonucleotide reductase regulatory subunit M2)
- SEPTIN9 (septin 9)
- SHB (SH2 domain containing adaptor protein B)
- SLC1A5 (solute carrier family 1 member 5)
- TBX2 (T-box transcription factor 2)
- ZNF101 (zinc finger protein 101)
- ZNF207 (zinc finger protein 207)
- ZNF284 (zinc finger protein 284)
- ZNF347 (zinc finger protein 347)
- ZNF445 (zinc finger protein 445)

Weak evidence from HITS-CLIP, PMID 27418678 (2):
ZC3H12D NCDN

Weak evidence from HITS-CLIP, PMID 28735896 (1):
FURIN

Weak evidence from PAR-CLIP, PMID 20371350 (11):
- CALU (calumenin)
- FAM3C (FAM3 metabolism regulating signaling molecule C)
- HES6 (hes family bHLH transcription factor 6)
- IQSEC3 (IQ motif and Sec7 domain ArfGEF 3)
- ITGB1 (integrin subunit beta 1)
- MTMR10 (myotubularin related protein 10)
- PODXL (podocalyxin like)
- QSER1 (glutamine and serine rich 1)
- SP1 (Sp1 transcription factor)
- TLCD2 (TLC domain containing 2)
- VAV2 (vav guanine nucleotide exchange factor 2)

Weak evidence from PAR-CLIP, PMID 21572407 (2):
GABARAPL1, KIF3B

Weak evidence from PAR-CLIP, PMID 22012620 (2):
- RUNX1 (RUNX family transcription factor 1)
- TNFSF14 (TNF superfamily member 14)

Weak evidence from PAR-CLIP, PMID 22100165 (3):
FAM168A, BEST3, SFRP1

Weak evidence from PAR-CLIP, PMID 22291592 (1):
CHRNB2

Weak evidence from PAR-CLIP, PMID 23446348 (5):
EIF5, PRDX3, XKR7, ZBTB6, ZNF354B

Weak evidence from PAR-CLIP, PMID 23592263 (21):
APPBP2, ATXN7L3, BARHL1, CDCA3, EPS15L1, GMFB, IP6K1, KDM6B, MAT2A, NANOS1, PACS2, PRRT2, PSMD3, RASL10B, THSD4, TNPO2, TNRC18P2, UCK1, UNC13A, VAV3, YAE1

Weak evidence from PAR-CLIP, PMID 24398324 (2):
CASP16P, TMEM94

Weak evidence from PAR-CLIP, PMID 26701625 (8):
- BCL2L1 (BCL2 like 1)
- CAPNS1 (calpain small subunit 1)
- HRAS (HRas proto-oncogene, GTPase)
- KLHL36 (kelch like family member 36)
- MAZ (MYC associated zinc finger protein)
- P4HB (prolyl 4-hydroxylase subunit beta)
- S100A16 (S100 calcium binding protein A16)
- SEMA6B (semaphorin 6B)

Weak evidence from PAR-CLIP, PMID 27292025 (7):
AP5S1, LRRC32, MCRIP2, NACC1, REEP4, TOR2A, ZNF585A

microRNA: hsa-miR-4292
